OXT (oxytocin, prepropeptide)
Signalling relations curated in SPIKE. Organism: Homo sapiens.

Upstream: ESR2 regulates (effect not stated) OXT by transcription regulation [Beekman 1994, PMID 8076833]
Upstream: ESR1 regulates (effect not stated) OXT by transcription regulation [Beekman 1994, PMID 8076833]
Interacts with: NCK1 [PMID 17474147]